A KEGG ortholog group

Pathways
  Viral life cycle - HIV-1 (map03250)

Functional classification
  KEGG Orthology (KO) > Brite Hierarchies > Protein families: genetic information processing > Transcription machinery
  Transcription machinery > Eukaryotic type > RNA polymerase II system > Other transcription-related factors > NELF complex

Name of this ortholog: negative elongation factor C/D
KEGG ortholog K15181
Symbol: TH1L, NELFD

Genes in model organisms
  Homo sapiens (human): NELFCD
  Mus musculus (house mouse): Nelfcd
  Drosophila melanogaster (fruit fly): TH1
  Rattus norvegicus (rat): Nelfcd
  Danio rerio (zebrafish): nelfcd

References
  Missra A and Gilmour DS. Interactions between DSIF (DRB sensitivity inducing factor), NELF (negative elongation factor), and the Drosophila RNA polymerase II transcription elongation complex. Proc Natl Acad Sci U S A 107:11301-6 (2010) doi:10.1073/pnas.1000681107
